UMP biosynthesis via de novo pathway in Chromohalobacter israelensis (strain ATCC BAA-138 / DSM 3043 / CIP 106854 / NCIMB 13768 / 1H11) (Chromohalobacter salexigens)

Class: Pyrimidine metabolism

Sub-pathway: UMP from orotate
Step 1 of 2: Orotate phosphoribosyltransferase, gene pyrE (Csal_3204), UniProt Q1QSL0, EC 2.4.2.10
  orotidine 5'-phosphate + diphosphate = orotate + 5-phospho-alpha-D-ribose 1-diphosphate [RHEA:10380]
  Cofactors: Mg(2+)
  Function: Catalyzes the transfer of a ribosyl phosphate group from 5-phosphoribose 1-diphosphate to orotate, leading to the formation of orotidine monophosphate (OMP).
  Evidence for the pathway: by sequence model
Step 2 of 2: Orotidine 5'-phosphate decarboxylase, gene pyrF (Csal_2155), UniProt Q1QVK2, EC 4.1.1.23
  orotidine 5'-phosphate + H(+) = UMP + CO2 [RHEA:11596]
  Evidence for the pathway: by sequence model
